MNXR174158: NAD-azoferredoxin (ADPribose)transferase

Reaction: nicotinamide (MNXM216) + a [dinitrogen reductase]-Nomega-alpha-( ADP-D-ribosyl)-L-arginine (MNXM737186) = Nitrogen-reductases (MNXM588126) + NAD(+) (MNXM8)
Not balanced or not checked.
Compounds:
- nicotinamide (MNXM216; chebi:17154), C6H6N2O, charge 0, SMILES NC(=O)C1=CC=CN=C1
- a [dinitrogen reductase]-Nomega-alpha-( ADP-D-ribosyl)-L-arginine (MNXM737186; metacycM:ADP-D-ribosyl-nitrogen-reductases), C21H32N9O14P2*2, charge -1, SMILES [*]N[C@@H](CCCNC(=[NH2+])NC[C@H]1O[C@H](OP(=O)([O-])OP(=O)([O-])OC[C@H]2O[C@@H](N3C=NC4=C(N)N=CN=C43)[C@H](O)[C@@H]2O)[C@@H](O)[C@H]1O)C([*])=O
- Nitrogen-reductases (MNXM588126; seedM:cpd27674), *, charge 0, SMILES [*]
- NAD(+) (MNXM8; chebi:57540), C21H26N7O14P2, charge -1, SMILES NC(=O)C1=CC=C[N+]([C@@H]2O[C@H](COP(=O)([O-])OP(=O)([O-])OC[C@H]3O[C@@H](N4C=NC5=C4N=CN=C5N)[C@H](O)[C@@H]3O)[C@@H](O)[C@H]2O)=C1
EC numbers: 2.4.2.37 (NAD(+)--dinitrogen-reductase ADP-D-ribosyltransferase)

The same reaction in each source database:
- ModelSEED rxn17626 (NAD-azoferredoxin (ADPribose)transferase; 2.4.2.37-RXN.c; NAD+-dinitrogen-reductase ADP-D-ribosyltransferase; NAD+:[dinitrogen reductase] (ADP-D-ribosyl)transferase; NAD-dinitrogen-reductase ADP-D-ribosyltransferase): NAD + Nitrogen-reductases = Nicotinamide + ADP-D-ribosyl-nitrogen-reductases
